Relations of Homo sapiens CHIT1 in Comparative Toxicogenomics Database, through Pathway Commons
Gene-to-gene relations here were derived automatically, often by joining two papers through a shared chemical. They need not mean that one gene acts on the other.

CHIT1 has its expression controlled by NOG [PMID 27188386]; PPARA [PMID 19710929].
CHIT1 is affected by 4,4'-sulfonyldiphenol [PMID 30616060]; 5-azacytidine [PMID 20823114]; Arsenic Trioxide [PMID 19128835]; N(alpha)-methyl-L-tryptophan [PMID 31054353]; atrazine [PMID 22378314]; benzo[a]pyrene [PMID 27901495]; bisphenol A [PMID 31601247]; dorsomorphin [PMID 27188386]; fulvestrant [PMID 31601247]; ozone [PMID 23033980]; paracetamol [PMID 26690555]; pioglitazone [PMID 30031879]; pirinixic acid [PMID 19710929]; propanal [PMID 26079696]; valproic acid [PMID 23179753, 26272509, 27188386].